MNXR195990: R06854

Reaction: Hydroxybenzoquinone (MNXM1364739) = 1,4-benzoquinone (MNXM740100) + H2O (WATER)
Not balanced or not checked.
Compounds:
- Hydroxybenzoquinone (MNXM1364739; seedM:cpd04378), C6H3O3, charge -1, SMILES O=C1C=CC(=O)C(=O)[CH-]1
- 1,4-benzoquinone (MNXM740100; chebi:16509), C6H4O2, charge 0, SMILES O=C1C=CC(=O)C=C1
- H2O (WATER; mnx:WATER), H2O, charge 0, SMILES [H]O[H]
EC numbers: 1.1.-.-

The same reaction in each source database:
- ModelSEED rxn04669 (R06854): 3 H+ + Hydroxybenzoquinone = H2O + Chinone
